Reaction: S-adenosyl-L-homocysteine + Cobalt-precorrin 6 = S-adenosyl-L-methionine + Co-precorrin-5B
Mass and charge balanced.
Compounds:
- S-adenosyl-L-homocysteine (MNXM1102167; chebi:57856), C14H20N6O5S, charge 0, SMILES NC1=NC=NC2=C1N=CN2[C@@H]1O[C@H](CSCC[C@H]([NH3+])C(=O)[O-])[C@@H](O)[C@H]1O
- Cobalt-precorrin 6 (MNXM736810; seedM:cpd08372), C44H45CoN4O16, charge -7, SMILES C[C@]1(CC(=O)[O-])C(CCC(=O)[O-])=C2C[C@@]3(C)C(=CC(=O)[O-])C(CCC(=O)[O-])=C4CC5=[N+]6C(=C(CC(=O)[O-])[C@@]5(C)CCC(=O)[O-])[C@]5(C)N7C(=CC1=[N+]2[Co-2]76[NH+]43)[C@@H](CCC(=O)[O-])[C@]5(C)CC(=O)[O-]
- S-adenosyl-L-methionine (MNXM1363767; chebi:59789), C15H23N6O5S, charge 1, SMILES C[S+](CC[C@H]([NH3+])C(=O)[O-])C[C@H]1O[C@@H](N2C=NC3=C2N=CN=C3N)[C@H](O)[C@@H]1O
- Co-precorrin-5B (MNXM736807; chebi:60063), C43H42CoN4O16, charge -8, SMILES C[C@]1(CC(=O)[O-])C(CCC(=O)[O-])=C2C[C@@]3(C)C(CC(=O)[O-])=C(CCC(=O)[O-])C4=CC5=[N+]6C(=C7N8C(=CC1=[N+]2[Co-2]86N43)[C@@H](CCC(=O)[O-])[C@]7(C)CC(=O)[O-])[C@H](CC(=O)[O-])[C@@]5(C)CCC(=O)[O-]

The same reaction in each source database:
- KEGG: Cobalt-precorrin 5B + S-Adenosyl-L-methionine <=> Cobalt-precorrin 6 + S-Adenosyl-L-homocysteine
- Rhea: Co-precorrin-5B + S-adenosyl-L-methionine = Co-precorrin-6A + S-adenosyl-L-homocysteine
- ModelSEED: S-Adenosyl-L-methionine + Cobalt-precorrin 5B = S-Adenosyl-homocysteine + H+ + Cobalt-precorrin 6

Names: S-adenosyl-L-methionine:cobalt-precorrin-5B (C1)-methyltransferase; CbiD (gene name); R07773; cobalt-precorrin-5B (C1)-methyltransferase; cobalt-precorrin-6A synthase; cobalt-precorrin-5B (C(1))-methyltransferase
EC numbers: 2.1.1.195 (cobalt-precorrin-5B (C(1))-methyltransferase)
Source identifiers: KEGG R07773, Rhea 26285, ModelSEED rxn07587
MetaNetX MNXR153236
